Interaction between oncogenic signaling and lipid desaturation in CSCs
Emerging role of lipid metabolism alterations in Cancer stem cells. Mei Yi, et al. J Exp Clin Cancer Res. 2018;37:118. PMC6003041, F4

Interaction between oncogenic signaling and lipid desaturation in CSCs. Oncogenic activation of K-RAS, PI3K/AKT/mTOR signaling stimulates de novo lipogenesis via upregulation of SREBP1. Increase of SCD1 expression and lipid desaturation by NANOG or oncogenic signaling in CSCs or TICs reciprocally amplify NF-κB, Wnt/β-catenin, and Yap activation. Activation of JAK/STAT3 promotes CPT1B expression and activates the FAO pathway, which in turn contributes to Src oncoprotein activation. SREBP1, sterol regulatory element-binding protein-1

Candidate Homo sapiens genes, from OCR of the figure and alias matching: EGF, KRAS, CDK1, ACLY, FASN, FGFR3, EGFR
